CDA1 (SGD:S000004298)
GO-CAM causal activity model. Organism: Saccharomyces cerevisiae S288C.

Annotated activities:
- CDA1 has chitin deacetylase activity [PMID 8940152]
- CDA1 acts in ascospore wall assembly [PMID 8940152]
Other statements:
- CDA1 (located in prospore membrane) [PMID 24390141]